Targets of SOK2
Saccharomyces cerevisiae S288C, Saccharomyces Genome Database

Regulator gene: YMR016C, Sok2p

Repressed targets (1):
- FLO11 (YIR019C), Flo11p: nucleic acid binding, pseudohyphal growth
